UBE2E2: innate immunity interactions
Curated in InnateDB. Organism: Homo sapiens.

APP physically associates with UBE2E2 (physical association). protein array, PMID 21832049